# Cers2 (ceramide synthase 2)

Organism: Mus musculus
Source: PhosphoSitePlus regulatory sites

Modified sites with a known effect (4):
- S341 phosphorylation: KLIEDERsDREETES | function: enzymatic activity, induced | PMID 26887952
- T346 phosphorylation: ERSDREEtESSEGEE | function: enzymatic activity, induced | PMID 26887952
- S348 phosphorylation: SDREETEsSEGEETA | function: enzymatic activity, induced | PMID 26887952
- S349 phosphorylation: DREETESsEGEETAA | function: enzymatic activity, induced | PMID 26887952

Protein type: DNA-binding; Membrane protein, integral; Membrane protein, multi-pass; Transferase
UniProt: Q924Z4
